L-ascorbate degradation in Mycoplasmoides pneumoniae (strain ATCC 29342 / M129 / Subtype 1) (Mycoplasma pneumoniae)

Class: Cofactor degradation

Sub-pathway: D-xylulose 5-phosphate from L-ascorbate
Step 2 of 4: Probable 3-keto-L-gulonate-6-phosphate decarboxylase, gene ulaD (MPN_493), UniProt P75293, EC 4.1.1.85
  3-dehydro-L-gulonate 6-phosphate + H(+) = L-xylulose 5-phosphate + CO2 [RHEA:14353]
  Cofactors: Mg(2+)
Step 3 of 4: Probable L-ribulose-5-phosphate 3-epimerase UlaE, gene ulaE (MPN_492), UniProt P75294, EC 5.1.3.22
  L-ribulose 5-phosphate = L-xylulose 5-phosphate [RHEA:18497]
Step 4 of 4: Probable L-ribulose-5-phosphate 4-epimerase UlaF, gene ulaF (MPN_498), UniProt P75289, EC 5.1.3.4
  L-ribulose 5-phosphate = D-xylulose 5-phosphate [RHEA:22368]
  Cofactors: Zn(2+)
  Evidence for the pathway: by similarity
